Pathway figure: Nicotinamide and NAD participate in Energetic Metabolism and Enzymatic regulation
Paper: Skin Cancer Prevention and Antiaging: Role of Nicotinamide. Francesco Moro, et al. Int J Mol Sci. 2026 Jun;27(11). PMC13256647, F1
Automatic matches of the figure's words to Homo sapiens gene names (unchecked): AOX1, PNP, BST1, NAPRT, AFMID, NRK, ACMSD, NAMPT, NADK, QPRT

Caption: Nicotinamide and NAD participate in Energetic Metabolism and Enzymatic regulation. NAD+ is degraded by NAD+-consuming enzymes or enters the catabolic pathways for energy production, acting as an electron-transfer cofactor in redox reactions. The Salvage pathway is the predominant route for NAD regeneration from NAM, a key step controlled by NAMPT, while Preiss–Handler and De novo pathways converge from dietary uptake into NAAD, consequently transformed into NAD+ by NADS. Vitamin B3 analogs uptake promotes beneficial effects in vivo and in vitro, boosting energetic metabolism through the Salvage Pathway
